CES1, carboxylesterase 1 (Homo sapiens)

Lipid-related gene in the LIPID MAPS Proteome Database (LMP005246). Gene ID 1066. UniProt P23141.

Synonyms: ACAT; CE-1; CEH; CES2; HMSE; HMSE1; PCE-1; REH; SES1; TGH; hCE-1
Alternate names: liver carboxylesterase 1; egasyn; serine esterase 1; retinyl ester hydrolase; cocaine carboxylesterase; triacylglycerol hydrolase; carboxylesterase 2 (liver); brain carboxylesterase hBr1; cholesteryl ester hydrolase; monocyte/macrophage serine esterase; methylumbelliferyl-acetate deacetylase 1; acyl coenzyme A:cholesterol acyltransferase; acyl-coenzyme A:cholesterol acyltransferase; human monocyte/macrophage serine esterase 1; carboxylesterase 1 (monocyte/macrophage serine esterase 1)
Map Location: 16q22.2
EC Number: 3.1.1.1
Summary: This gene encodes a member of the carboxylesterase large family. The family members are responsible for the hydrolysis or transesterification of various xenobiotics, such as cocaine and heroin, and endogenous substrates with ester, thioester, or amide bonds. They may participate in fatty acyl and cholesterol ester metabolism, and may play a role in the blood-brain barrier system. This enzyme is the major liver enzyme and functions in liver drug clearance. Mutations of this gene cause carboxylesterase 1 deficiency. Three transcript variants encoding three different isoforms have been found for this gene. [provided by RefSeq, Jun 2010]
Biophysicochemical Properties: Kinetic parameters: KM=106.6 uM for p-nitrophenyl acetate {ECO
Catalytic Activity: 4-methylumbelliferyl acetate + H(2)O = 4- methylumbelliferone + acetate.
Catalytic Activity: A carboxylic ester + H(2)O = an alcohol + a carboxylate.
Enzyme Regulation: Activated by CHAPS.
Function: Involved in the detoxification of xenobiotics and in the activation of ester and amide prodrugs. Hydrolyzes aromatic and aliphatic esters, but has no catalytic activity toward amides or a fatty acyl-CoA ester. Hydrolyzes the methyl ester group of cocaine to form benzoylecgonine. Catalyzes the transesterification of cocaine to form cocaethylene. Displays fatty acid ethyl ester synthase activity, catalyzing the ethyl esterification of oleic acid to ethyloleate. {ECO
Ptm: Cleavage of the signal sequence can occur at 2 positions, either between Trp-17 and Gly-18 or between Gly-18 and His-19.
Ptm: Contains sialic acid.
Similarity: Belongs to the type-B carboxylesterase/lipase family.
Subcellular Location: Endoplasmic reticulum lumen .
Subunit: Homotrimer and homohexamer. Binds to beta-glucuronidase. {ECO
Tissue Specificity: Expressed predominantly in liver with lower levels in heart and lung.
KEGG pathways: Drug metabolism - other enzymes
GO function: carboxylic ester hydrolase activity (TAS); methylumbelliferyl-acetate deacetylase activity (IEA)
GO process: epithelial cell differentiation (IDA); metabolic process (TAS); response to toxic substance (TAS)
GO component: endoplasmic reticulum (IEA)
Domains: Alpha/Beta hydrolase fold; Carboxylesterase type B, active site; Carboxylesterase type B, conserved site; Carboxylesterase, type B